RHEA:77375: heptadecanoate + hnu + H(+) = hexadecane + CO2

Left side:
- heptadecanoate [margarate]: CHEBI:32366; formula C17H33O2, charge -1; SMILES CCCCCCCCCCCCCCCCC(=O)[O-]
- hnu [photon]: CHEBI:30212
- H(+) [hydron]: CHEBI:15378; formula H, charge 1; SMILES [H+]
Right side:
- hexadecane: CHEBI:45296; formula C16H34, charge 0; SMILES CCCCCCCCCCCCCCCC
- CO2 [carbon dioxide]: CHEBI:16526; formula CO2, charge 0; SMILES O=C=O
Reaction SMILES (left to right): CCCCCCCCCCCCCCCCC(=O)[O-].[H+]>>CCCCCCCCCCCCCCCC.O=C=O
Status: approved, chemically balanced.
Specific form of: a long-chain fatty acid + hnu + H(+) = a long-chain alkane + CO2 (RHEA:18969)

Enzymes curated in Swiss-Prot (1 proteins, 1 organisms):
- Chlorella variabilis (Green alga): FAP, Fatty acid photodecarboxylase, chloroplastic (A0A248QE08; physiological direction left-to-right; experimental; PMID:28860382)

Literature: PMID:28860382
